Pathway figure: Molecular Basis of Bile Acid-FXR-FGF15/19 Signaling Axis
Paper: Molecular Basis of Bile Acid-FXR-FGF15/19 Signaling Axis. Takeshi Katafuchi, et al. Int J Mol Sci. 2022 Jun;23(11):6046. PMC9181207, F1
Text mining of the figure suggests these Homo sapiens genes: GCA, CYP7A1, CYP8B1, CYP27A1, BAAT, CYP7B1, CH25H, CYP46A1, CYP39A1

Caption: BA biosynthesis pathways in humans and mice. The classic bile acid biosynthesis pathway begins with converting cholesterol to 7α-hydroxycholesterol by CYP7A1 and subsequent conversion to C4. C4 is then converted to CA or CDCA by multiple enzymes including CYP8B1 and CYP27A1. CA and CDCA are then conjugated with taurine (t-) or glycine (g-) by BACS and BAAT. In mice, CDCA is further converted to α-MCA, then β-MCA by CYP2C70, which is not present in humans. Alternative pathways are initiated by CYP27A1 in the liver, macrophages, and the adrenal gland, cholesterol 25-hydroxylase (CH25H) in the liver and CYP46A1 in the brain. Products of the first two pathways are further converted by CYP7B1 to different steroidal compounds to produce BAs, oxysterols, and steroid hormones. The last pathway is involved in regulating cholesterol levels in the brain and the final product by CYP39A1 is delivered to the liver for BA synthesis. Red boxes indicate enzymes and BAs in both humans and mice, blue boxes indicate BAs mainly in humans, and green boxes indicate enzymes and BAs existing only in mice.
